UHMK1 (Homo sapiens): relations recorded in PhosphoSitePlus

UHMK1 controls phosphorylation of CDKN1B [PMID 8635462, 9199319, 9264403, 9448290, 10831586, 11726503 and 55 more]; NCOA3 [PMID 18313384, 31975428]; PIMREG [PMID 20068231, 20097925, 20815410, 21406692, 21983960, 22424773 and 10 more]; SF1 [PMID 15302935, 15570572, 16420481, 16964243, 17287340, 18212344 and 51 more]; STMN1 [PMID 1737801, 7775478, 8125092, 8144611, 8245003, 8314790 and 95 more].